SAR 020106
Homo sapiens, Comparative Toxicogenomics Database, MeSH C547874

Interactions in context:
- SAR 020106 inhibits the reaction [Irinotecan results in increased phosphorylation of CHEK1 protein] (PMID 22111927)

Effects on cell and tissue processes:
- SAR 020106 promotes the reaction [Irinotecan results in decreased cell population proliferation], in HT29 Cells (PMID 22111927)
